# T-box(Gly) regulon

Organism: Clostridium phytofermentans ISDg
Source: RegPrecise 3
Regulator type: RNA regulatory element
Size: 1 genes in 1 operons
Method: comparative genomics reconstruction; positions are relative to the first gene's start codon

Regulated operons:
Operon glyS
  Element: AAACAGCGTTGATAA... at -394 (score 104)
  glyS: Glycyl-tRNA synthetase (EC 6.1.1.14)

Biological process: Amino acid metabolism
Effector: Gly-tRNA
Regulator family: RF00230
Regulog: T-box(Gly) - Clostridiaceae
